PTSI-PHOSPHORYLATED (cpd29535) in ModelSEED biochemistry

Formed in:
- Phosphoenolpyruvate + PTSI-MONOMER <=> Pyruvate + PTSI-PHOSPHORYLATED (rxn28784)
Consumed in:
- PTSH-MONOMER + PTSI-PHOSPHORYLATED <=> PTSH-PHOSPHORYLATED + PTSI-MONOMER (rxn28785)